Reaction: 3-hydroxypyruvate (MNXM392) + D-sedoheptulose 7-phosphate (MNXM733314) = D-erythrose (MNXM737002) + keto-D-fructose 6-phosphate (MNXM89629)
Not balanced or not checked.

The same reaction in each source database:
- SABIO-RK: Sedoheptulose 7-phosphate + 3-Hydroxypyruvate = D-Fructose 6-phosphate + D-Erythrose

Names: transketolase
EC numbers: 2.2.1.1 (transketolase)
Source identifiers: SABIO-RK 10523
MetaNetX MNXR129797
